Pathway: tricarboxylic acid cycle
Organism: Gallus gallus (Chicken)

Class: Carbohydrate metabolism

Member: Succinate dehydrogenase [ubiquinone] cytochrome b small subunit, mitochondrial, gene SDHD, UniProt Q5ZIS0
  Location: Mitochondrion inner membrane; Multi-pass membrane protein
  Function: Membrane-anchoring subunit of succinate dehydrogenase (SDH) that is involved in complex II of the mitochondrial electron transport chain and is responsible for transferring electrons from succinate to ubiquinone (coenzyme Q) (PubMed:16371358). SDH also oxidizes malate to the non-canonical enol form of oxaloacetate, enol-oxaloacetate (By similarity). Enol-oxaloacetate, which is a potent inhibitor of the succinate dehydrogenase activity, is further isomerized into keto-oxaloacetate (By similarity).
  Evidence for the pathway: experimental (PMID:16371358)

Sub-pathway: fumarate from succinate (eukaryal route)
Step 1 of 1: Succinate dehydrogenase [ubiquinone] flavoprotein subunit, mitochondrial, gene SDHA, UniProt Q9YHT1, EC 1.3.5.1, 1.1.5.-
  a ubiquinone + succinate = a ubiquinol + fumarate [RHEA:13713] PMID:16371358
  (R)-malate + a quinone => enol-oxaloacetate + a quinol [RHEA:79827]
  (S)-malate + a quinone => enol-oxaloacetate + a quinol [RHEA:79831]
  Cofactors: FAD
  Regulation: Enol-oxaloacetate inhibits the succinate dehydrogenase activity.
  Location: Mitochondrion inner membrane; Peripheral membrane protein; Matrix side
  Function: Flavoprotein (FP) subunit of succinate dehydrogenase (SDH) that is involved in complex II of the mitochondrial electron transport chain and is responsible for transferring electrons from succinate to ubiquinone (coenzyme Q) (Probable) (PubMed:16371358). SDH also oxidizes malate to the non-canonical enol form of oxaloacetate, enol-oxaloacetate (By similarity). Enol-oxaloacetate, which is a potent inhibitor of the succinate dehydrogenase activity, is further isomerized into keto-oxaloacetate (By similarity).
  Evidence for the pathway: curator inference (PMID:16371358)
Step 1 of 1: Succinate dehydrogenase [ubiquinone] iron-sulfur subunit, mitochondrial, gene SDHB, UniProt Q9YHT2, EC 1.3.5.1, 1.1.5.-
  a quinone + succinate = fumarate + a quinol [RHEA:40523]
  (R)-malate + a quinone => enol-oxaloacetate + a quinol [RHEA:79827]
  (S)-malate + a quinone => enol-oxaloacetate + a quinol [RHEA:79831]
  Cofactors: [2Fe-2S] cluster, [3Fe-4S] cluster, [4Fe-4S] cluster
  Regulation: Enol-oxaloacetate inhibits the succinate dehydrogenase activity.
  Location: Mitochondrion inner membrane; Peripheral membrane protein; Matrix side
  Function: Iron-sulfur protein (IP) subunit of the succinate dehydrogenase complex (mitochondrial respiratory chain complex II), responsible for transferring electrons from succinate to ubiquinone (coenzyme Q) (PubMed:16371358). SDH also oxidizes malate to the non-canonical enol form of oxaloacetate, enol-oxaloacetate. Enol-oxaloacetate, which is a potent inhibitor of the succinate dehydrogenase activity, is further isomerized into keto-oxaloacetate (By similarity).
  Evidence for the pathway: experimental (PMID:16371358)

Sub-pathway: isocitrate from oxaloacetate
Step 1 of 2: Citrate synthase, mitochondrial, gene CS, UniProt P23007, EC 2.3.3.1
  oxaloacetate + acetyl-CoA + H2O = citrate + CoA + H(+) [RHEA:16845] PMID:2337600
  Location: Mitochondrion matrix
  Function: Key enzyme of the Krebs tricarboxylic acid cycle which catalyzes the synthesis of citrate from acetyl coenzyme A and oxaloacetate.
